Ortholog: 2-(S)-hydroxypropyl-CoM dehydrogenase
KEGG ortholog K26079
Symbol: xecE
EC: 1.1.1.269

[Functional classification]
* KEGG Orthology (KO) > Not Included in Pathway or Brite > Unclassified: metabolism > Enzymes with EC numbers
* Enzymes > 1. Oxidoreductases > 1.1  Acting on the CH-OH group of donors > 1.1.1  With NAD+ or NADP+ as acceptor > 1.1.1.269  2-(S)-hydroxypropyl-CoM dehydrogenase

[Cross-references]
* COG: COG1028
* GO: 0050575

[References]
* Swaving J et al. Complementation of Xanthobacter Py2 mutants defective in epoxyalkane degradation, and expression and nucleotide sequence of the complementing DNA fragment. Microbiology 141 ( Pt 2):477-84 (1995) PMID:7704278
* Sliwa DA et al. Molecular basis for enantioselectivity in the (R)- and (S)-hydroxypropylthioethanesulfonate dehydrogenases, a unique pair of stereoselective short-chain dehydrogenases/reductases involved in aliphatic epoxide carboxylation. Biochemistry 49:3487-98 (2010) doi:10.1021/bi100294m
